RHEA:54080: 5-carboxymethoxyuridine(34) in tRNA + S-adenosyl-L-methionine = 5-methoxycarbonylmethoxyuridine(34) in tRNA + S-adenosyl-L-homocysteine

Participants:
- 5-carboxymethoxyuridine(34) in tRNA: GENERIC:13383; reactive part 5-(carboxymethoxy)uridine 5'-phosphate residue (CHEBI:136879, position 34)
- S-adenosyl-L-methionine [S-adenosyl-L-methionine zwitterion]: CHEBI:59789; formula C15H23N6O5S, charge 1; SMILES C[S+](CC[C@H]([NH3+])C(=O)[O-])C[C@H]1O[C@@H](n2cnc3c(N)ncnc32)[C@H](O)[C@@H]1O
- 5-methoxycarbonylmethoxyuridine(34) in tRNA: GENERIC:13781; reactive part 5-methoxycarbonylmethoxyuridine residue (CHEBI:138053, position 34)
- S-adenosyl-L-homocysteine [S-adenosyl-L-homocysteine zwitterion]: CHEBI:57856; formula C14H20N6O5S, charge 0; SMILES Nc1ncnc2c1ncn2[C@@H]1O[C@H](CSCC[C@H]([NH3+])C(=O)[O-])[C@@H](O)[C@H]1O
Reaction SMILES (left to right): *O[C@H]1[C@@H](O)[C@H](N2C=C(OCC(=O)[O-])C(=O)NC2=O)O[C@@H]1COP(*)(=O)[O-].C[S+](CC[C@H]([NH3+])C(=O)[O-])C[C@H]1O[C@@H](N2C=NC3=C2N=CN=C3N)[C@H](O)[C@@H]1O>>*O[C@H]1[C@@H](O)[C@H](N2C=C(OCC(=O)OC)C(=O)NC2=O)O[C@@H]1COP(*)(=O)[O-].NC1=NC=NC2=C1N=CN2[C@@H]1O[C@H](CSCC[C@H]([NH3+])C(=O)[O-])[C@@H](O)[C@H]1O
Status: approved, chemically balanced.
Gene Ontology function: GO:0097697 tRNA (5-carboxymethoxyuridine(34)-5-O)-methyltransferase activity
Cross-references: EcoCyc RXN0-7167; MetaCyc RXN0-7167

Enzymes curated in Swiss-Prot (2 proteins, 2 organisms):
- Escherichia coli (strain K12): cmoM, tRNA 5-carboxymethoxyuridine methyltransferase (P36566; experimental; PMID:26681692)
- Escherichia coli O157:H7: cmoM, tRNA 5-carboxymethoxyuridine methyltransferase (Q8XDG3; by sequence model)

Literature: PMID:26681692
